ERK activation

Organism: Gallus gallus
Source: Reactome R-GGA-451478; GO: ERK1 and ERK2 cascade (GO:0070371)

Parent pathway: MAPK activation in TLR cascade

Lipopolysaccharide and flagellin were shown to stimulate ERK activation in chicken heterophils.
Bioinformatic analysis reveals no evidence of ERK1 in the chicken genome, although chicken orthologs to other mediators of MEK-ERK signaling (MEK1, MEK2, ERK2 etc.) were identified. In this Reactome model we show ERK2 activation and assume that chicken MEK-ERK mediators behave like their human counterparts.
PMID: 20163623, 17045653, 18669607, 20954007

Steps in order:

Reaction 1: activated MEK2 binds ERK2
Activated mammalian MEK1/2 is a serine/threonine kinase, which phosphorylates and activates ERK1/2. ERK1/2 is then translocates to the nucleus and activates transcription factors.
Chicken MEK2 showes 93% amino acid sequence identity to human MEK2. Multiple sequence alignment of human, mouse and chicken MEK2 by ClustalW allows to predict that the following chicken residues are involved in chicken MEK2 activation: Ser220 and Ser224 that are corresponding to human residues Ser222 and Ser226.
Reaction: phospho MAP2K2 + ERK2(MAPK1) (MAPK3) => phospho MEK2 : ERK2
Compartment: cytosol
Where:
  phospho MAP2K2: with O-phospho-L-serine at 220, O-phospho-L-serine at 224
  phospho MEK2 : ERK2 = complex of phospho MAP2K2, ERK2(MAPK1) (MAPK3)
PMID: 20163623, 17045653, 18669607
Leads to: step 2

Reaction 2: activated MEK2 phosphorylates ERK2
Chicken ERK2 shares 99% of amino acid sequence identity with human and mouse ERK2. Multiple sequence alignment of human, mouse and chicken ERK2 by ClustalW allowed to predict that the following chicken residues are involved in chicken ERK2 activation: Thr193 and Tyr195 corresponding to mammalian Thr185 and Tyr187.
Reaction: 2 ATP + phospho MEK2 : ERK2 => 2 ADP + phospho ERK2 : phospho MEK2
Compartment: cytosol
Enzyme or catalyst: phospho MEK2 : ERK2, protein serine/threonine kinase activity (active unit: phospho MAP2K2) (EC 2.7.11.-)
Where:
  phospho ERK2 : phospho MEK2 = complex of phospho MAP2K2, phospho-ERK2 (MAPK3)
  phospho-ERK2 (MAPK3): with O-phospho-L-threonine at 193, O4'-phospho-L-tyrosine at 195
PMID: 17045653, 18669607
Leads to: step 3

Reaction 3: Dissociation of phospho ERK2 :phospho MEK2 complex
MEK-ERK pathways are considered to be highly conserved. Their involvement in up-regulation of the inflammatory response has been demonstrated in mammals and chicken (Johnson GL and Lapadat R 2002; Kogut M et al 2008).
In this model we assume that chicken MEK-ERK mediators behave like their human counterparts.
Reaction: phospho ERK2 : phospho MEK2 => phospho MAP2K2 + phospho-ERK2 (MAPK3)
Compartment: cytosol
PMID: 12471242, 17045653, 18669607
Leads to: step 4

Reaction 4: Dimerization of activated ERK2
MEK-ERK pathways are considered to be highly conserved. Their involvement in up-regulation of the inflammatory response has been demonstrated in mammals and chicken (Johnson GL and Lapadat R 2002; Kogut M et al 2008).
In this model we assume that chicken MEK-ERK mediators behave like their human counterparts.
Reaction: 2 phospho-ERK2 (MAPK3) => phospho ERK2 dimer
Compartment: cytosol
Where:
  phospho ERK2 dimer = complex of 2 phospho-ERK2 (MAPK3)
PMID: 12471242, 17045653, 18669607
Leads to: step 5

Reaction 5: Nuclear translocation of phospho ERK2 dimer
MEK-ERK pathways are considered to be highly conserved. Their involvement in up-regulation of the inflammatory response has been demonstrated in mammals and chicken (Johnson GL and Lapadat R 2002; Kogut M et al 2008).
In this model we assume that chicken MEK-ERK mediators behave like their human counterparts.
Reaction: phospho ERK2 dimer [cytosol] => phospho ERK2 dimer [nucleoplasm]
PMID: 12471242, 17045653, 18669607

Genes (2): MAP2K2, MAPK3